Candidate Homo sapiens genes, from OCR of the figure and alias matching: RPE, GLUL, PDC, CIT, TYRL, PC, MDH2

Caption: Overview of the main metabolic reactions in central carbon metabolism.A) Xylose can be assimilated through two pathways: the fungal oxidoreductive pathway consisting of XR and XDH or the bacterial isomerization pathway via an XI. The xylulose formed by the two pathways is phosphorylated by XK and channelled through the non-oxidative PPP yielding 2/3 moles F6P and 1/3 moles GAP per mole substrate. These metabolites enter glycolysis to generate ATP in the conversion of PEP to pyruvate and the oxidative PPP to regenerate NADPH. Pyruvate is converted into ethanol, acetate and oxaloacetate, which is transported into the mitochondria for amino acid synthesis. Under anaerobic conditions succinate dehydrogenase is not operational which results in a branched TCA-cycle with succinate as the end product. The twelve precursor metabolites which are required for biosynthesis of macromolecules are highlighted in orange colour. Metabolites in capital letters have been measured in the current study. B) Glycolysis is activated through the induction of the Ras/cAMP/PKA pathway. cAMP formed by adenylate cyclase (CYR1) interacts with the regulatory subunits (R) of PKA which releases the catalytic subunits (C). The active PKA phosphorylates PFK26 which subsequently produces F26BP from F6P and ATP. F26BP is an essential activator of PFK1 which phosphorylates F6P to FBP. The production of FBP in turn activates PYK and ATP generation. Production of ATP and ethanol depends on a high catalytic activity of PYK which requires the simultaneous presence of G6P, F6P and FBP. PKA and F26BP also efficiently inactivate gluconeogenesis by inhibiting FBP1.
Paper: Dynamic metabolomics differentiates between carbon and energy starvation in recombinant Saccharomyces cerevisiae fermenting xylose. Basti Bergdahl, et al. Biotechnol Biofuels. 2012;5:34-34. PMC3462113, F1
Pathway figure: Main metabolic reactions in central carbon metabolism.A) Xylose can be assimilated through two pathways: the fungal oxidoreductive pathway consisting of XR and XDH or the bacterial isomerization pathway via an XI
